MNXR94786: 2-Dehydro-L-gulonate reductase to gluconate (NADPH)

Reaction: 2-Dehydro-L-gulonate + NADPH = D-gluconate + NADP(+)
Not balanced or not checked.
Compounds:
- 2-Dehydro-L-gulonate (MNXM114283; biggM:2dhguln)
- NADPH (MNXM738702; chebi:57783), C21H26N7O17P3, charge -4, SMILES NC(=O)C1=CN([C@@H]2O[C@H](COP(=O)([O-])OP(=O)([O-])OC[C@H]3O[C@@H](N4C=NC5=C4N=CN=C5N)[C@H](OP(=O)([O-])[O-])[C@@H]3O)[C@@H](O)[C@H]2O)C=CC1
- D-gluconate (MNXM341; chebi:18391), C6H11O7, charge -1, SMILES O=C([O-])[C@H](O)[C@@H](O)[C@H](O)[C@H](O)CO
- NADP(+) (MNXM5; chebi:58349), C21H25N7O17P3, charge -3, SMILES NC(=O)C1=CC=C[N+]([C@@H]2O[C@H](COP(=O)([O-])OP(=O)([O-])OC[C@H]3O[C@@H](N4C=NC5=C4N=CN=C5N)[C@H](OP(=O)([O-])[O-])[C@@H]3O)[C@@H](O)[C@H]2O)=C1

The same reaction in each source database:
- BiGG 2DGULRGy (2-Dehydro-L-gulonate reductase to gluconate (NADPH)): D-Gluconate + Nicotinamide adenine dinucleotide phosphate = 2-Dehydro-L-gulonate + H+ + Nicotinamide adenine dinucleotide phosphate - reduced
